A human signalling or metabolic network element (an asterisk marks a variant)

[Definition]
NleD -| JNK

[Steps]
1) NleD (nleD) inhibits JNK (MAPK8, MAPK9, MAPK10).

[Perturbants]
- K23656 (NleD)  nleD; T3SS secreted effector NleD

[Genes]
- MAPK8; mitogen-activated protein kinase 8 (GeneID 5599)
- MAPK9; mitogen-activated protein kinase 9 (GeneID 5601)
- MAPK10; mitogen-activated protein kinase 10 (GeneID 5602)

Name of this network: Escherichia NleD to TNF-JNK signaling pathway
KEGG network element N00930, Homo sapiens
Type: Pathogen

[Network maps]
- TNF signaling (nt06516)
- Pathogenic Escherichia coli (nt06180)

[Pathways]
- Pathogenic Escherichia coli infection (hsa05130)

[Diseases]
- Enterohemorrhagic Escherichia coli (EHEC) infection (H00277)
- Enteropathogenic Escherichia coli (EPEC) infection (H00278)

[References]
- Baruch K et al. Metalloprotease type III effectors that specifically cleave JNK and NF-kappaB. EMBO J 30:221-31 (2011) PMID:21113130
